Phosphoglucosamine mutase (glmM, PA4749)

Organism: Pseudomonas aeruginosa PAO1
General function: Involved in intramolecular transferase activity, phosphotransferases
Specific function: Catalyzes the conversion of glucosamine-6-phosphate to glucosamine-1-phosphate. Can also catalyze the formation of glucose-6-P from glucose-1-P, although at a 1400-fold lower rate

Pathways
Amino sugar and nucleotide sugar metabolism (pae00520); Lipopolysaccharide biosynthesis (pae00540); Metabolic pathways (pae01100)

Metabolites
alpha-D-Glucosamine 1-phosphate; alpha-D-Glucose 1,6-bisphosphate; beta-D-Fructose 2-phosphate; Glucosamine 6-phosphate; Glucosamine-1P; N-Acetyl-glucosamine 1-phosphate

Gene Ontology
Function: binding; catalytic activity; cation binding; intramolecular transferase activity; intramolecular transferase activity, phosphotransferases; ion binding; isomerase activity; magnesium ion binding; metal ion binding; phosphoglucosamine mutase activity
Process: carbohydrate metabolic process; metabolic process; primary metabolic process